Reaction: 6-Carboxyhex-2-enoyl-CoA (MNXM1371487) + H2O (WATER) = 5 H(+) (MNXM1) + 3-hydroxy-6-carboxyhexanoyl-CoA (MNXM732602)
Mass and charge balanced.
Compounds:
- 6-Carboxyhex-2-enoyl-CoA (MNXM1371487; keggC:C06723), C28H44N7O19P3S, charge 0, SMILES CC(C)(COP(=O)(O)OP(=O)(O)OC[C@H]1O[C@@H](N2C=NC3=C2N=CN=C3N)[C@H](O)[C@@H]1OP(=O)(O)O)[C@@H](O)C(=O)NCCC(=O)NCCSC(=O)/C=C/CCCC(=O)O
- H2O (WATER; mnx:WATER), H2O, charge 0, SMILES [H]O[H]
- H(+) (MNXM1; mnx:PROTON), H, charge 1, SMILES [H+]
- 3-hydroxy-6-carboxyhexanoyl-CoA (MNXM732602; chebi:57343), C28H41N7O20P3S, charge -5, SMILES CC(C)(COP(=O)([O-])OP(=O)([O-])OC[C@H]1O[C@@H](N2C=NC3=C2N=CN=C3N)[C@H](O)[C@@H]1OP(=O)([O-])[O-])[C@@H](O)C(=O)NCCC(=O)NCCSC(=O)CC(O)CCCC(=O)[O-]

The same reaction in each source database:
- KEGG: 6-Carboxyhex-2-enoyl-CoA + H2O <=> 3-Hydroxypimeloyl-CoA
- MetaCyc: 2,3-didehydropimeloyl-CoA + H2O => 3-hydroxypimeloyl-CoA
- ModelSEED: H2O + 6-Carboxyhex-2-enoyl-CoA = 3-Hydroxypimelyl-CoA

Names: R05601; dicarboxylate enoyl-coa hydratase (c7:0)
EC numbers: 4.2.1.-
Source identifiers: KEGG R05601, MetaCyc RXN-8031, ModelSEED rxn03880
MetaNetX MNXR109709
